AGXT2: innate immunity interactions
Curated in InnateDB. Organism: Homo sapiens.

- AGXT2 interacts with EGR1 (physical association; AGXT2 dna). chromatin immunoprecipitation assay, prostate cancer cell line, PMID 19032775